Pathway figure: CGAS–STING signaling pathway exhibits diverse roles across liver diseases
Paper: cGAS–STING signaling pathway as a therapeutic target in human diseases. Yang Xiao, et al. Chin Med J (Engl). 2025 Nov 21;138(24). PMC12721782, F6
Automatic matches of the figure's words to Homo sapiens gene names (unchecked): STING1, CGAS, CD36, FAT1, TNF, IL1A, IL1B, IL6, IFNA1, FUT1, HYCC1

Caption: The cGAS–STING signaling pathway exhibits diverse roles across liver diseases. The cGAS–STING signaling pathway plays complicated roles in liver diseases. It inhibits HBV infection in hepatitis B patients, while its pro-inflammatory effects promote the development and progression of MASLD and liver fibrosis. In hepatocellular carcinoma, the cGAS–STING signaling pathway demonstrates a dual role, exerting both pro-tumorigenic and anti-tumorigenic effects. Anti-: Inhibit disease progression; cGAS: Cyclic GMP-AMP synthase; cccDNA: Covalently closed circular DNA; dsDNA: Double-stranded DNA; HBV: Hepatitis B virus; HCC: Hepatocellular carcinoma; HSC: Hepatic stellate cell; IFN: Interferon; IL: Interleukin; LSEC: Liver sinusoidal endothelial cell; MASH: Metabolic dysfunction-associated steatohepatitis; MASLD: Metabolic dysfunction-associated steatotic liver disease; PD-L1: Programmed cell death protein 1 ligand; Pro-: Promote disease progression; STING: Stimulator of interferon genes. Created with BioRender.com
